2,5-dioxopentanoate dehydrogenase
KEGG ortholog K19588
Symbol: dopDH
EC: 1.2.1.26

## Reactions catalysed
- 2,5-Dioxopentanoate + NADP+ + H2O <=> 2-Oxoglutarate + NADPH + H+ (R00264)

## Pathways
- Pentose and glucuronate interconversions (map00040)
- Ascorbate and aldarate metabolism (map00053)
- D-Amino acid metabolism (map00470)
- Metabolic pathways (map01100)

## Functional classification
- Enzymes > 1. Oxidoreductases > 1.2  Acting on the aldehyde or oxo group of donors > 1.2.1  With NAD+ or NADP+ as acceptor > 1.2.1.26  2,5-dioxovalerate dehydrogenase

## Cross-references
- COG: COG1012
- GO: 0047533

## References
- Brouns SJ et al. Identification of the missing links in prokaryotic pentose oxidation pathways: evidence for enzyme recruitment. J Biol Chem 281:27378-88 (2006) doi:10.1074/jbc.M605549200
